GNL2 (Homo sapiens): relations recorded in Comparative Toxicogenomics Database
Pathway Commons computed the links between genes from records about chemicals. Many just mean that two genes share a chemical or a treatment in the cited papers.

GNL2 has its expression controlled by FGF2 [PMID 37664457].
GNL2 is affected by 17beta-estradiol [PMID 21453500, 22574217, 31614463]; Delta(9)-tetrahydrocannabinol [PMID 29691375]; N(alpha)-methyl-L-tryptophan [PMID 31054353]; acrolein [PMID 32699268]; aflatoxin B1 [PMID 27153756]; all-trans-retinoic acid [PMID 33167477]; alpha-pinene [PMID 32699268]; benzo[a]pyrene [PMID 27901495]; benzo[a]pyrene diol epoxide I [PMID 26238291]; bisphenol A [PMID 30903817]; cobalt dichloride [PMID 19320972]; copper(II) sulfate [PMID 19549813]; cyclosporin A [PMID 20106945, 25562108]; dicrotophos [PMID 28302478]; hydrogen peroxide [PMID 20044591]; hydroquinone O-beta-D-glucopyranoside [PMID 17103032]; ozone [PMID 32699268]; progesterone [PMID 21453500]; ribonucleotide; valproic acid [PMID 25979313]; volatile organic compound [PMID 32699268].